Curated chemical-gene interactions, Comparative Toxicogenomics Database (part 3 of 4)
Organism: Rattus norvegicus

- [Vehicle Emissions results in increased abundance of the compound] which results in decreased expression of NOS3 mRNA (PMID 38466202)
- [the compound results in increased abundance of Particulate Matter] which results in decreased expression of NP4 mRNA (PMID 33194559)
- [the compound results in increased abundance of Particulate Matter] which results in increased expression of NPPA mRNA (PMID 28106813)
- [the compound results in increased abundance of [Particulate Matter co-treated with Ozone]] which results in increased expression of NQO1 mRNA (PMID 36423397)
- [the compound results in increased abundance of Ozone] which results in decreased expression of NR0B2 mRNA (PMID 36412511)
- [the compound results in increased abundance of Particulate Matter] which results in decreased expression of NR1D1 mRNA (PMID 28106813)
- [the compound results in increased abundance of Particulate Matter] which results in decreased expression of NR1D2 mRNA (PMID 28106813)
- [the compound results in increased abundance of Ozone] which results in decreased expression of NR1H4 mRNA (PMID 36412511)
- [the compound results in increased abundance of Ozone] which results in decreased expression of NR3C1 mRNA (PMID 37047376)
- [the compound results in increased abundance of Ozone] which results in decreased expression of NR3C2 mRNA (PMID 37047376)
- [the compound results in increased abundance of Particulate Matter] which results in decreased expression of NSG2 mRNA (PMID 28106813)
- [the compound results in increased abundance of Particulate Matter] which results in increased expression of NUF2 mRNA (PMID 28106813)
- [the compound results in increased abundance of Particulate Matter] which results in increased expression of NUP43 mRNA (PMID 28106813)
- [the compound results in increased abundance of [Particulate Matter co-treated with Ozone]] which results in decreased methylation of OGG1 gene (PMID 36423397)
- [the compound results in increased abundance of [Particulate Matter co-treated with Ozone]] which results in increased expression of OGG1 mRNA (PMID 36423397)
- [the compound results in increased abundance of Particulate Matter] which results in increased expression of OLR1 mRNA (PMID 25119738)
- [the compound results in increased abundance of Ozone] which results in increased expression of ORM1 mRNA (PMID 33317425)
- [the compound results in increased abundance of Ozone] which results in increased expression of ORM1 protein (PMID 33317425)
- [the compound results in increased abundance of Particulate Matter] which results in increased expression of OSBPL8 mRNA (PMID 28106813)
- [the compound results in increased abundance of Particulate Matter] which results in decreased expression of OSR2 mRNA (PMID 33194559)
- [the compound results in increased abundance of Particulate Matter] which results in decreased expression of OXCT1 mRNA (PMID 28106813)
- [the compound results in increased abundance of Ozone] which results in decreased expression of P2RX7 protein (PMID 34790285)
- [the compound results in increased abundance of Ozone] which results in increased expression of P2RX7 mRNA (PMID 34790285)
- [the compound results in increased abundance of Particulate Matter] which results in increased expression of PARD3B mRNA (PMID 28106813)
- [the compound results in increased abundance of Particulate Matter] which results in increased expression of PAX5 mRNA (PMID 28106813)
- [the compound results in increased abundance of Particulate Matter] which results in increased expression of PCDH17 mRNA (PMID 28106813)
- [the compound results in increased abundance of Ozone] which results in decreased expression of PCK1 mRNA (PMID 36412511)
- [the compound results in increased abundance of Ozone] which affects the expression of PCK2 mRNA (PMID 37088303)
- [[the compound results in increased abundance of Ozone] which co-treated with Metyrapone] results in decreased expression of PCK2 mRNA (PMID 37088303)
- [the compound results in increased abundance of Particulate Matter] which results in increased expression of PCMTD2 mRNA (PMID 28106813)
- [the compound results in increased abundance of Particulate Matter] which results in increased expression of PCP4L1 mRNA (PMID 28106813)
- [the compound results in increased abundance of Particulate Matter] which results in decreased expression of PDE7B mRNA (PMID 28106813)
- [the compound results in increased abundance of Particulate Matter] which results in decreased expression of PDPN protein (PMID 34852269)
- [the compound results in increased abundance of Particulate Matter] which results in decreased expression of PER1 mRNA (PMID 28106813)
- [the compound results in increased abundance of Particulate Matter] which results in decreased expression of PER2 mRNA (PMID 28106813)
- [the compound results in increased abundance of Particulate Matter] which results in decreased expression of PER3 mRNA (PMID 28106813)
- [[the compound results in increased abundance of Ozone] which co-treated with Metyrapone] results in increased expression of PGK1 mRNA (PMID 37088303)
- [the compound results in increased abundance of Ozone] which results in increased expression of PGK1 mRNA (PMID 37088303)
- [the compound results in increased abundance of Ozone] which results in decreased expression of PID1 mRNA (PMID 37871705)
- [the compound results in increased abundance of Particulate Matter] which results in decreased expression of PIGZ mRNA (PMID 28106813)
- [the compound results in increased abundance of Ozone] which results in increased expression of PIK3R1 mRNA (PMID 37088303)
- [the compound results in increased abundance of Particulate Matter] which results in decreased expression of PILRA mRNA (PMID 28106813)
- [the compound results in increased abundance of Particulate Matter] which results in increased expression of PILRA mRNA (PMID 28106813)
- [the compound results in increased abundance of Particulate Matter] which affects the expression of PKM mRNA (PMID 30807911)
- [the compound results in increased abundance of Particulate Matter] which affects the expression of PKM protein (PMID 30807911)
- [the compound results in increased abundance of Particulate Matter] which results in decreased expression of PLAT mRNA (PMID 25119738)
- [the compound results in increased abundance of Particulate Matter] which results in decreased expression of PLEKHA6 mRNA (PMID 28106813)
- [the compound results in increased abundance of Particulate Matter] which results in increased expression of PLEKHB1 mRNA (PMID 33194559)
- [the compound results in increased abundance of Particulate Matter] which results in increased expression of PMEL mRNA (PMID 28106813)
- [the compound results in increased abundance of Particulate Matter] which results in increased expression of PON1 mRNA (PMID 28106813)
- [the compound results in increased abundance of Ozone] which results in decreased expression of PPARA mRNA (PMID 36412511)
- [[the compound results in increased abundance of Ozone] which co-treated with Dietary Fats] results in increased expression of PPARG mRNA (PMID 36412511)
- [dorsomorphin co-treated with [the compound results in increased abundance of Particulate Matter]] results in decreased expression of PRDX5 protein (PMID 29753072)
- [[the compound results in increased abundance of Ozone] which co-treated with Dietary Fats] results in decreased expression of PRKAA1 mRNA (PMID 36412511)
- [the compound results in increased abundance of Ozone] which results in increased expression of PRKCG mRNA (PMID 37088303)
- [[Vehicle Emissions results in increased abundance of the compound] which results in increased abundance of Particulate Matter] which results in decreased expression of PRL protein (PMID 35867597)
- [the compound results in increased abundance of Particulate Matter] which results in increased expression of PRL2A1 mRNA (PMID 28106813)
- [the compound results in increased abundance of Particulate Matter] which affects the expression of PRL3B1 mRNA (PMID 28106813)
- [the compound results in increased abundance of Particulate Matter] which affects the expression of PRL3D4 mRNA (PMID 28106813)
- [the compound results in increased abundance of Particulate Matter] which affects the expression of PRL4A1 mRNA (PMID 28106813)
- [the compound results in increased abundance of Particulate Matter] which results in increased expression of PRL8A2 mRNA (PMID 28106813)
- [the compound results in increased abundance of Particulate Matter] which results in decreased expression of PRL8A3 mRNA (PMID 28106813)
- [the compound results in increased abundance of Particulate Matter] which affects the expression of PRL8A4 mRNA (PMID 28106813)
- [the compound results in increased abundance of Particulate Matter] which affects the expression of PRL8A5 mRNA (PMID 28106813)
- [the compound results in increased abundance of Particulate Matter] which results in increased expression of PRL8A7 mRNA (PMID 28106813)
- [the compound results in increased abundance of Particulate Matter] which affects the expression of PRL8A9 mRNA (PMID 28106813)
- [the compound results in increased abundance of Particulate Matter] which results in decreased expression of PROK2 mRNA (PMID 33194559)
- [the compound results in increased abundance of Particulate Matter] which results in decreased expression of PRR14L mRNA (PMID 28106813)
- [the compound results in increased abundance of Particulate Matter] which results in decreased expression of PRSS35 mRNA (PMID 28106813)
- [the compound results in increased abundance of Particulate Matter] which results in decreased expression of PSG29 mRNA (PMID 28106813)
- [the compound results in increased abundance of Particulate Matter] which results in decreased expression of PSTPIP2 mRNA (PMID 28106813)
- [the compound results in increased abundance of Particulate Matter] which results in increased expression of PTHLH mRNA (PMID 28106813)
- [the compound results in increased abundance of Particulate Matter] which results in increased expression of PTMA mRNA (PMID 28106813)
- [the compound results in increased abundance of Ozone] which results in increased expression of PTPN1 mRNA (PMID 37088303)
- [the compound results in increased abundance of Particulate Matter] which results in decreased expression of PUSL1 mRNA (PMID 28106813)
- [the compound results in increased abundance of Ozone] which results in decreased expression of RAB31 mRNA (PMID 37871705)
- [the compound results in increased abundance of Particulate Matter] which results in increased expression of RAC1 mRNA (PMID 29632393)
- [the compound results in increased abundance of [Particulate Matter co-treated with Ozone]] which affects the expression of RAD51 mRNA (PMID 36423397)
- [the compound results in increased abundance of [Particulate Matter co-treated with Ozone]] which results in increased methylation of RAD51 gene (PMID 36423397)
- [the compound results in increased abundance of Particulate Matter] which results in decreased expression of RASD2 mRNA (PMID 28106813)
- [the compound results in increased abundance of Particulate Matter] which results in increased expression of RASGRF1 mRNA (PMID 33194559)
- [the compound results in increased abundance of Particulate Matter] which results in increased expression of RATNP-3B mRNA (PMID 28106813)
- [the compound results in increased abundance of Particulate Matter] which results in decreased expression of RBM20 mRNA (PMID 28106813)
- [the compound results in increased abundance of [Particulate Matter co-treated with Ozone]] which results in increased expression of RELA mRNA (PMID 36423397)
- [the compound results in increased abundance of Particulate Matter] which results in increased phosphorylation of RELA protein (PMID 29753072)
- the compound results in increased expression of and results in increased phosphorylation of RELA protein (PMID 28389379)
- dorsomorphin promotes the reaction [[the compound results in increased abundance of Particulate Matter] which results in increased phosphorylation of RELA protein] (PMID 29753072)
- [the compound results in increased abundance of Ozone] which results in increased expression of RETN mRNA (PMID 37088303)
- [the compound results in increased abundance of Particulate Matter] which results in increased expression of RETNLA mRNA (PMID 28106813)
- [the compound results in increased abundance of Particulate Matter] which results in increased expression of RFC4 mRNA (PMID 28106813)
- [the compound results in increased abundance of Particulate Matter] which results in increased expression of RGS4 mRNA (PMID 28106813)
- 4-phenylbutyric acid inhibits the reaction [[the compound results in increased abundance of Particulate Matter] which results in decreased expression of RMDN3 protein] (PMID 39442789)
- [the compound results in increased abundance of Particulate Matter] which results in decreased expression of RMDN3 protein (PMID 39442789)
- [the compound results in increased abundance of Particulate Matter] which results in decreased expression of RNASEL mRNA (PMID 28106813)
- [the compound results in increased abundance of Particulate Matter] which results in increased expression of RNF11 mRNA (PMID 28106813)
- [the compound results in increased abundance of Particulate Matter] which results in decreased expression of RNF24 mRNA (PMID 28106813)
- [the compound results in increased abundance of Particulate Matter] which results in increased expression of RP2 mRNA (PMID 28106813)
- [the compound results in increased abundance of Particulate Matter] which results in decreased expression of RPL17-PS16 mRNA (PMID 28106813)
- [the compound results in increased abundance of Particulate Matter] which results in increased expression of RPL19L1 mRNA (PMID 28106813)
- [the compound results in increased abundance of Particulate Matter] which results in increased expression of RPL37A mRNA (PMID 28106813)
- [the compound results in increased abundance of Ozone] which results in increased expression of RPLP2 mRNA (PMID 37088303)
- [the compound results in increased abundance of Particulate Matter] which results in decreased expression of RPRML mRNA (PMID 28106813)
- [the compound results in increased abundance of Particulate Matter] which results in decreased expression of RT1-CL mRNA (PMID 28106813)
- [the compound results in increased abundance of Particulate Matter] which results in decreased expression of RT1-S2 mRNA (PMID 28106813)
- [the compound results in increased abundance of Particulate Matter] which results in decreased expression of RT1-T24-1 mRNA (PMID 28106813)
- [the compound results in increased abundance of Ozone] which results in decreased expression of RTN1 mRNA (PMID 37871705)
- [the compound results in increased abundance of Particulate Matter] which results in decreased expression of S100A8 mRNA (PMID 33194559)
- [the compound results in increased abundance of Particulate Matter] which results in increased expression of S100A8 mRNA (PMID 28106813)
- [the compound results in increased abundance of Particulate Matter] which results in decreased expression of S100A9 mRNA (PMID 33194559)
- [the compound results in increased abundance of [Particulate Matter co-treated with Ozone]] which results in increased expression of SCGB1A1 protein (PMID 36423397)
- [the compound results in increased abundance of Particulate Matter] which results in increased expression of SCGB3A1 mRNA (PMID 28106813)
- [the compound results in increased abundance of Particulate Matter] which results in increased expression of SCIN mRNA (PMID 28106813)
- [the compound results in increased abundance of Particulate Matter] which results in decreased expression of SEMA3D mRNA (PMID 28106813)
- [the compound results in increased abundance of Ozone] which results in increased expression of SERPINA1 mRNA (PMID 33317425)
- [the compound results in increased abundance of Particulate Matter] which results in decreased expression of SERPINA3N mRNA (PMID 28106813)
- [the compound results in increased abundance of Particulate Matter] which results in decreased expression of SERPINB11 mRNA (PMID 33194559)
- [the compound results in increased abundance of Particulate Matter] which results in decreased expression of SERPINB1A mRNA (PMID 33194559)
- [[the compound results in increased abundance of Ozone] which co-treated with Metyrapone] results in increased expression of SERPINE1 mRNA (PMID 37088303)
- [the compound results in increased abundance of Ozone] which results in increased expression of SERPINE1 mRNA (PMID 37088303)
- [the compound results in increased abundance of Particulate Matter] which results in increased expression of SERPINE1 mRNA (PMID 25119738)
- [the compound results in increased abundance of Particulate Matter] which results in decreased expression of SETBP1 mRNA (PMID 28106813)
- [the compound results in increased abundance of Particulate Matter] which results in decreased expression of SFTPC protein (PMID 34852269)
- [the compound results in increased abundance of Ozone] which results in increased expression of SGK1 mRNA (PMID 31520820)
- Metyrapone inhibits the reaction [[the compound results in increased abundance of Ozone] which results in increased expression of SGK1 mRNA] (PMID 31520820)
- [the compound results in increased abundance of Particulate Matter] which results in decreased expression of SH3D21 mRNA (PMID 28106813)
- [the compound results in increased abundance of Particulate Matter] which results in increased expression of SH3RF2 mRNA (PMID 28106813)
- [[the compound results in increased abundance of Ozone] which co-treated with Metyrapone] results in increased expression of SHC1 mRNA (PMID 37088303)
- [the compound results in increased abundance of Ozone] which results in increased expression of SHC1 mRNA (PMID 37088303)
- [the compound results in increased abundance of Particulate Matter] which results in decreased expression of SHISA2 mRNA (PMID 28106813)
- [the compound results in increased abundance of Particulate Matter] which results in decreased expression of SIRPB3 mRNA (PMID 28106813)
- [the compound co-treated with Particulate Matter deficiency] results in decreased phosphorylation of SIRT1 protein (PMID 34852269)
- [the compound results in increased abundance of Particulate Matter] which results in decreased phosphorylation of SIRT1 protein (PMID 34852269)
- [the compound results in increased abundance of Ozone] which results in decreased expression of SLC10A1 mRNA (PMID 36412511)
- [the compound results in increased abundance of Particulate Matter] which results in decreased expression of SLC10A6 mRNA (PMID 28106813)
- [the compound results in increased abundance of Particulate Matter] which results in decreased expression of SLC16A12 mRNA (PMID 28106813)
- [the compound results in increased abundance of Particulate Matter] which results in increased expression of SLC26A4 mRNA (PMID 28106813)
- [the compound results in increased abundance of Ozone] which affects the expression of SLC2A1 mRNA (PMID 37088303)
- [the compound results in increased abundance of Particulate Matter] which affects the expression of SLC2A1 protein (PMID 30807911)
- [the compound results in increased abundance of Particulate Matter] which results in increased expression of SLC2A1 mRNA (PMID 30807911)
- [the compound results in increased abundance of Particulate Matter] which results in decreased expression of SLC36A1 mRNA (PMID 28106813)
- [the compound results in increased abundance of Particulate Matter] which results in decreased expression of SLC38A7 mRNA (PMID 28106813)
- [the compound results in increased abundance of Particulate Matter] which results in decreased expression of SLC39A5 mRNA (PMID 28106813)
- [the compound results in increased abundance of Particulate Matter] which results in decreased expression of SLC4A1 mRNA (PMID 28106813)
- [the compound results in increased abundance of Particulate Matter] which results in increased expression of SLC5A5 mRNA (PMID 28106813)
- [Coal Ash results in increased abundance of the compound] which results in decreased expression of SLC6A15 mRNA (PMID 35867597)
- [[Vehicle Emissions results in increased abundance of the compound] which results in increased abundance of Particulate Matter] which results in decreased expression of SLC6A15 mRNA (PMID 35867597)
- [the compound results in increased abundance of Particulate Matter] which results in increased expression of SLC7A11 mRNA (PMID 28106813)
- [the compound results in increased abundance of Particulate Matter] which results in decreased expression of SLC7A2 mRNA (PMID 28106813)
- [the compound results in increased abundance of Particulate Matter] which results in increased expression of SLN mRNA (PMID 28106813)
- [the compound results in increased abundance of Ozone] which results in decreased expression of SMAD3 mRNA (PMID 37871705)
- [the compound results in increased abundance of Particulate Matter] which results in increased expression of SMPX mRNA (PMID 28106813)
- [the compound results in increased abundance of Ozone] which results in decreased expression of SNAI1 mRNA (PMID 37871705)
- [the compound results in increased abundance of Particulate Matter] which results in increased expression of SNX3 mRNA (PMID 28106813)
- [the compound results in increased abundance of Ozone] which results in increased expression of SOD2 protein (PMID 24967006)
- [Vehicle Emissions results in increased abundance of the compound] which results in decreased expression of SOD2 mRNA (PMID 38466202)
- [Vehicle Emissions results in increased abundance of the compound] which results in decreased expression of SOD2 protein (PMID 38466202)
- [the compound results in increased abundance of Particulate Matter] which results in decreased expression of SPP1 mRNA (PMID 28106813)
- [the compound results in increased abundance of Particulate Matter] which results in decreased expression of SPRED2 mRNA (PMID 28106813)
- [the compound results in increased abundance of Particulate Matter] which results in decreased expression of SPTB mRNA (PMID 28106813)
- [[the compound results in increased abundance of Ozone] which co-treated with Dietary Fats] results in decreased expression of SQLE mRNA (PMID 36412511)
- [the compound results in increased abundance of Particulate Matter] which results in increased expression of SSPO mRNA (PMID 28106813)
- [the compound results in increased abundance of Particulate Matter] which results in decreased expression of SUSD2 mRNA (PMID 28106813)
- [the compound results in increased abundance of Particulate Matter] which results in decreased expression of TBX18 mRNA (PMID 28106813)
- [the compound results in increased abundance of Particulate Matter] which results in decreased expression of TBXA2R mRNA (PMID 28106813)
- [the compound results in increased abundance of Particulate Matter] which results in increased expression of TCF19 mRNA (PMID 28106813)
- [the compound results in increased abundance of Particulate Matter] which results in increased expression of TEKT3 mRNA (PMID 28106813)
- [the compound results in increased abundance of Ozone] which results in decreased expression of TF protein (PMID 33317425)
- [the compound results in increased abundance of Particulate Matter] which results in increased expression of THNSL2 mRNA (PMID 28106813)
- [the compound results in increased abundance of Particulate Matter] which results in decreased expression of THSD4 mRNA (PMID 28106813)
- [Vehicle Emissions results in increased abundance of the compound] which results in increased expression of TIMP1 mRNA (PMID 38466202)
- [the compound results in increased abundance of Particulate Matter] which results in decreased expression of TLR8 mRNA (PMID 28106813)
- [the compound results in increased abundance of Particulate Matter] which results in increased expression of TMC5 mRNA (PMID 28106813)
- [the compound results in increased abundance of Particulate Matter] which results in increased expression of TMEM138 mRNA (PMID 28106813)
- [the compound results in increased abundance of Particulate Matter] which results in increased expression of TMEM182 mRNA (PMID 28106813)
- [the compound results in increased abundance of Particulate Matter] which results in increased expression of TMEM263 mRNA (PMID 28106813)
- [the compound results in increased abundance of Particulate Matter] which results in decreased expression of TMEM37 mRNA (PMID 28106813)
- [the compound results in increased abundance of Particulate Matter] which results in decreased expression of TMEM86B mRNA (PMID 28106813)
- [the compound results in increased abundance of Particulate Matter] which results in decreased expression of TMTC2 mRNA (PMID 28106813)
- [[the compound results in increased abundance of Ozone] which co-treated with Dietary Fats] results in increased expression of TNF mRNA (PMID 36412511)
- [the compound results in increased abundance of [Particulate Matter co-treated with Ozone]] which results in increased expression of TNF mRNA (PMID 36423397)
- [the compound results in increased abundance of Particulate Matter] which results in increased expression of TNF mRNA (PMID 25119738, 28106813)
- [the compound results in increased abundance of Particulate Matter] which results in increased expression of TNF protein (PMID 25119738)

Compound: Air Pollutants (MeSH D000393)
